CTP biosynthesis via salvage pathway in Vibrio campbellii (strain ATCC BAA-1116)

Class: Pyrimidine metabolism

Sub-pathway: CTP from cytidine
Step 1 of 3: Uridine kinase, gene udk (VIBHAR_02924), UniProt A7MVE7, EC 2.7.1.48
  uridine + ATP = UMP + ADP + H(+) [RHEA:16825]
  cytidine + ATP = CMP + ADP + H(+) [RHEA:24674]
  Location: Cytoplasm
  Evidence for the pathway: by sequence model
